CSNK1A1 (casein kinase 1, alpha 1)
Signalling relations curated in SPIKE. Organism: Homo sapiens.

- Member of: CK1 (family); Axin/GSK3  (complex); CSNK1 (family)
- Upstream: AXIN1 activates (+) the regulation of CTNNB1 by CSNK1A1 by physical interaction, acting on CSNK1A1 [Amit 2002, PMID 12000790]
- Upstream: PML activates (+) the regulation of TP53 by CSNK1A1 by physical interaction, acting on CSNK1A1 [Alsheich-Bartok 2008, PMID 18246126]
- Downstream: CSNK1A1 inhibits (-) PRKN by phosphorylation [Rubio de la Torre 2009, PMID 19050041]
- Downstream: CSNK1A1 activates (+) CTNNB1 by phosphorylation [Medrek 2009, PMID 19244247]
- Downstream: CSNK1A1 inhibits (-) CDC25A by phosphorylation [Honaker 2010, PMID 20348946] [Piao 2011, PMID 21252624]
- Downstream: CSNK1A1 inhibits (-) CARD11 by phosphorylation [Bidere 2009, PMID 19118383]
- Downstream: CSNK1A1 regulates (effect not stated) CREB1 by phosphorylation [Shanware 2007, PMID 17209043]
- Downstream: CSNK1A1 inhibits (-) PER1 by phosphorylation. Leading to its proteosomal degradation [Hirota 2010, PMID 21179498]
- Downstream: CSNK1A1 inhibits (-) LEF1 by phosphorylation [Hammerlein 2005, PMID 15747065]
- Downstream: CSNK1A1 inhibits (-) PHLPP1 by phosphorylation [Li 2009, PMID 19797085]
- Downstream: CSNK1A1 inhibits (-) RHOB by phosphorylation [Tillement 2008, PMID 18590726]
- Downstream: CSNK1A1 inhibits (-) CARM1 by phosphorylation [Bidere 2009, PMID 19118383]
- Downstream: CSNK1A1 inhibits (-) IFNAR1 by phosphorylation [Liu 2009, PMID 19805514]
- Downstream: CSNK1A1 inhibits (-) CTNNB1 by phosphorylation [Sinnberg 2010, PMID 20699366]
- Downstream: CSNK1A1 activates (+) HNRNPC by phosphorylation [Kattapuram 2005, PMID 15687492]
- Downstream: CSNK1A1 activates (+) AXIN1 by phosphorylation [Luo 2007, PMID 17318175]
- Downstream: CSNK1A1 activates (+) TP53 by phosphorylation [Alsheich-Bartok 2008, PMID 18246126]
- Interacts with: MDM4 (IP) [PMID 16511560]; MDM2 [PMID 19759023]; SYT11 [PMID 12062430]; RCC1 [PMID 12062430]; ADAP1 [PMID 12062430]; KPNA1 [PMID 12062430]; YWHAH (IP) [PMID 19860830]; YWHAG [PMID 19860830]; YWHAZ [PMID 12062430]; YWHAB [PMID 19860830]; YWHAQ [PMID 19860830]; PPP1R14A [PMID 12062430]; CBM (IP) [PMID 19118383]; HMGB1 [PMID 12062430]; HMGB2 [PMID 12062430]; FOXO1 [PMID 11980723]; CARD11 (IP) [PMID 19118383]; PRKD2 [PMID 17962809]; NFATC2 [PMID 16880514]; OCLN [PMID 16616143]; ETF1 [PMID 12062430]; ERF [PMID 12062430]